selenium tetrachloride
Homo sapiens, Comparative Toxicogenomics Database, MeSH C070974

Selenium tetrachloride results in increased expression of protein:
- SELENOH (PMID 33320250)

Effects on cell and tissue processes:
- selenium tetrachloride results in increased negative regulation of cellular respiration, in Bronchi, Epithelial Cells, Cell Line, Transformed (PMID 33320250)
- selenium tetrachloride results in increased negative regulation of cellular respiration, in Lung, Fibroblasts, Cells, Cultured (PMID 33320250)
- selenium tetrachloride results in increased positive regulation of reactive oxygen species biosynthetic process, in Bronchi, Epithelial Cells, Cell Line, Transformed (PMID 33320250)
